Serum Metabolomics to Identify the Liver Disease-Specific Biomarkers for the Progression of Hepatitis to Hepatocellular Carcinoma
Serum Metabolomics to Identify the Liver Disease-Specific Biomarkers for the Progression of Hepatitis to Hepatocellular Carcinoma. Rong Gao, et al. Sci Rep. 2015;5:18175. PMC4674760, Figure 6

This schematic shows our current understanding of how glycolysis, the pentose phosphate pathway, oxidative phosphorylation and glutaminolysis are interconnected in cancer cells to form a balance between energy requirements and biosynthesis for cell proliferation.
